N-acetylgalactosamine 4-sulfate 6-O-sulfotransferase
KEGG ortholog K08106
Symbol: CHST15
EC: 2.8.2.33

Reactions catalysed
- 3'-Phosphoadenylyl sulfate + Dermatan 4-sulfate <=> Adenosine 3',5'-bisphosphate + Dermatan 4,6-sulfate (R10868)
- 3'-Phosphoadenylyl sulfate + Chondroitin 4-sulfate <=> Adenosine 3',5'-bisphosphate + Chondroitin 4,6-sulfate (R10869)

Pathways
- Glycosaminoglycan biosynthesis - chondroitin sulfate / dermatan sulfate (map00532)

Functional classification
- KEGG Orthology (KO) > Brite Hierarchies > Protein families: metabolism > Glycosyltransferases
- KEGG Orthology (KO) > Brite Hierarchies > Protein families: genetic information processing > Chromosome and associated proteins
- Enzymes > 2. Transferases > 2.8  Transferring sulfur-containing groups > 2.8.2  Sulfotransferases > 2.8.2.33  N-acetylgalactosamine 4-sulfate 6-O-sulfotransferase
- Glycosyltransferases > Unclassified > Sulfotransferases
- Chromosome and associated proteins > Eukaryotic type > Centrosome formation proteins > Other centrosome associated proteins

Genes in model organisms
- Homo sapiens (human): CHST15
- Mus musculus (house mouse): Chst15
- Rattus norvegicus (rat): Chst15
- Danio rerio (zebrafish): chst15b, chst15a

Cross-references
- GO: 0050656 0050659

References
- Ohtake S et al. A unique nonreducing terminal modification of chondroitin sulfate by N-acetylgalactosamine 4-sulfate 6-o-sulfotransferase. J Biol Chem 278:38443-52 (2003) doi:10.1074/jbc.M306132200
- Ohtake S et al. Human N-acetylgalactosamine 4-sulfate 6-O-sulfotransferase cDNA is related to human B cell recombination activating gene-associated gene. J Biol Chem 276:43894-900 (2001) doi:10.1074/jbc.M104922200
- Somma G et al. Head bobber: an insertional mutation causes inner ear defects, hyperactive circling, and deafness. J Assoc Res Otolaryngol 13:335-49 (2012) doi:10.1007/s10162-012-0316-5
